Pathway: sucrose metabolism
Organism: Pediococcus pentosaceus

Class: Glycan biosynthesis

Member: Sucrose-6-phosphate hydrolase, gene scrB, UniProt P43471, EC 3.2.1.26
  Hydrolysis of terminal non-reducing beta-D-fructofuranoside residues in beta-D-fructofuranosides.
